Pharmacological targeting of the serotonergic system for the treatment of obesity
Pharmacological targeting of the serotonergic system for the treatment of obesity. Alastair S Garfield, et al. J Physiol. 2009 Jan 1;587(Pt 1):49-60. PMC2670022, Figure 1

An increase in serotonin bioavailability (due to food intake or pharmacological compounds such as sibutramine and fenfluramine) or direct agonism of 5HT2CRs and 5HT1BRs modulates firing of pro-opiomelanocortin (POMC)/cocaine and amphetamine regulated transcript (CART) and agouti related protein (AgRP)/neuropeptide Y (NPY) neurones within the arcuate nucleus of the of the hypothalamus (ARC). Anorectic POMC neurones expressing 5HT2CR depolarize on receptor activation and release α-melanocyte-stimulating hormone (α-MSH), which in turn activates second-order melanocortin 4 receptor (MC4R) expressing neurones, principally within the paraventricular nucleus of the hypothalamus (PVH; ). Concomitant activation of 5HT1BRs expressed on orexigenic AgRP/NPY neurones within the ARC causes membrane hyperpolarization and subsequent inhibition of neuropeptide release. Inhibitory 5HT1BR activation also attenuates inhibitory postsynaptic currents onto POMC/CART neurones further potentiating anorexigenesis. Subsequent downstream neuroendocrine signalling promotes satiety and the cessation of food intake.

Text mining of the figure suggests these Homo sapiens genes: MC4R, ARC, AGRP, POMC, NPY
